Pathway: 1,6-anhydro-N-acetylmuramate degradation
Organism: Salmonella dublin (strain CT_02021853)

Class: Amino-sugar metabolism

Member: Anhydro-N-acetylmuramic acid kinase, gene anmK (SeD_A1897), UniProt B5FIF7, EC 2.7.1.170
  1,6-anhydro-N-acetyl-beta-muramate + ATP + H2O = N-acetyl-D-muramate 6-phosphate + ADP + H(+) [RHEA:24952]
  Evidence for the pathway: by sequence model
Member: N-acetylmuramic acid 6-phosphate etherase, gene murQ (SeD_A2949), UniProt B5FRB5, EC 4.2.1.126
  N-acetyl-D-muramate 6-phosphate + H2O = N-acetyl-D-glucosamine 6-phosphate + (R)-lactate [RHEA:26410]
  Evidence for the pathway: by sequence model
